SynGO synapse annotation of Adcy8
Organism: Mus musculus
Type: Gene Ontology causal activity model
Rationale: Wong et.al. studies the role of Calcium-dependent adenylyl cyclases in LTP at the CA3-CA1 synapse in the mouse hippocampus. It is shown that knockout of AC1 or AC8 alone does not affect LTP (Figure 3C). However, in the AC1/8 double knockout, the late phase of LTP could not be evoked. Thus, AC1 and AC8 are required for L-LTP. AC1 and AC8 are thought to induce LTP via the production of cAMP. Downstream targets of AC8 do not seem to be affected by AC1/8 double knockout, since forskolin, a synthetic cAMP analogue, induces potentiation to levels similar to wildtype (figure 4). cAMP will in turn activate PKA, which is also essential for LTP (Abel et.al.). Via a not completely understood mechanism, this ultimately leads to the insertion of additional AMPA receptors (Man et.al.).. Experimental description: AC1 mutant mice were prepared as previously described (Wu et al. 1995). The AC8 knockout allele was generated by deletion of exon 1 and 2 kb of the 5'-flanking region (Muglia et al. 1999) and results in complete absence of AC8 mRNA (M. L. S. et al., unpublished data). Disruption of the AC8 gene was directly confirmed by assay of Ca2+-stimulated adenylyl cyclase activity in the hippocampus and cerebellum (Figure 1).

Annotated activities:
1. activity of Adcy8 [field potential recording, knockout: PMID 10482244]
   part of: modulation of chemical synaptic transmission (occurs in glutamatergic synapse (part of hippocampal formation)) [PMID 10482244]
2. activity of Adcy8 [field potential recording, knockout: PMID 10482244]
   part of: modulation of chemical synaptic transmission (occurs in Schaffer collateral - CA1 synapse) [PMID 10482244]

Gene products: Adcy8